# Pegoxel 7 stearate (USAN)
KEGG drug D05392

Efficacy
* Pharmaceutic aid (emulsifying)

Class
* Cardiovascular agent
* DG01466  Adrenergic receptor antagonist
* DG01465  alpha-Adrenergic receptor antagonist
* DG01457  alpha1-Adrenergic receptor antagonist

Cross-references
* PubChem: 47207068
